tRNA splicing II
Source: HumanCyc, through Pathway Commons. Organism: Homo sapiens.
Genes (10): C2orf49, DDX1, FAM98B, RTCB, RTRAF, TSEN15, TSEN2, TSEN34, TSEN54, ZBTB8OS
Small molecules (1): guanosine 5'-monophosphate(2-)
The pairs below are inferred automatically from reactions and complexes. Any citations are for those, not for the pair itself.

Binary relations derived from the pathway's reactions:
- Each of C2orf49, DDX1, FAM98B, RTCB, RTRAF, ZBTB8OS controls production of guanosine 5'-monophosphate(2-) [PMID 21311021].
- Found in complexes with one another: C2orf49, DDX1, FAM98B, RTCB, RTRAF, ZBTB8OS [PMID 14681455, 21311021, 24608264, 24870230].
- Found in complexes with one another: TSEN15, TSEN2, TSEN34, TSEN54 [PMID 14681455, 15109492, 17495927, 24766809, 34584079].